MNXR178491: RXN0-6468.c

Reaction: Thymine + PD01352 = CPLX0-8058
Not balanced or not checked.

The same reaction in each source database:
- ModelSEED rxn28753 (RXN0-6468.c): Thymine + PD01352 = CPLX0-8058
